Nutsch2005_phototaxis_noncyc_attractant_light (BioModels MODEL0403988150) (part 5 of 6)

Publication: PMID 17708428

A quantitative model of the switch cycle of an archaeal flagellar motor and its sensory control, Nutsch et al, Biophys. J. 2005 ( 16192281 ) and del Rosario et al, IET Syst. Biol. 2007 ( 17708428 ). This is the non-cyclic model for spontaneous simulations used in creating Figure 5C of del Rosario 2007. The value plotted in the figure is ks*A_43(t)/max(ks*A_43(t)), where ks is a model parameter. In the figure, the asymmetric model with 10% and 50% increase in parameter R_cw are compared with data for spontaneous, repellent and attractant stimuli.
There are 5 SBML models provided:
spontaneous simulations (all light parameters Iuv, Ibl and Ior are zero)
repellent dark (sensor via SRII but with Ibl = 0)
repellent light (sensor via SRII)
attractant dark (sensor via SRI but with Iuv=Ior=0)
attractant light (sensor via SRI)
The 5 SBML files are "symmetric" models since the parameters in the clockwise and counter-clockwise directions are equal. For the asymmetric simulations in Figure 5c, parameter R_cw must be increased 10% and 50%.
We provide the following Matlab code to plot figure 5c using the Systems Biology Toolbox:
---- begining of Matlab code
myodeoptions = odeset('AbsTol', 1e-10, 'RelTol', 1e-8);
dark1 = linspace(0, 2, 1000);
lighton = linspace(2, 2+0.02, 100);
dark2 = linspace(2+0.02, 60, 1000);
%for spontaneous, no need to separate since all dark
tspan = [dark1,lighton(2:end),dark2(2:end)];
sbmodspont = SBmodel('Nutsch2005_phototaxis_noncyc_spont.xml');
sbmodrepdark = SBmodel('Nutsch2005_phototaxis_noncyc_rep_dark.xml');
sbmodreplight = SBmodel('Nutsch2005_phototaxis_noncyc_rep_light.xml');
sbmodattdark = SBmodel('Nutsch2005_phototaxis_noncyc_att_dark.xml');
sbmodattlight = SBmodel('Nutsch2005_phototaxis_noncyc_att_light.xml');
R_cw_nominal = SBparameters(sbmodspont, 'R_cw');
R_cw_10inc = R_cw_nominal + 0.1*R_cw_nominal;
R_cw_50inc = R_cw_nominal + 0.5*R_cw_nominal;
sbmodspont10 = SBparameters(sbmodspont, 'R_cw', R_cw_10inc);
sbmodspont50 = SBparameters(sbmodspont, 'R_cw', R_cw_50inc);
clear sbmodspont
sbmodrepdark10 = SBparameters(sbmodrepdark, 'R_cw', R_cw_10inc);
sbmodreplight10 = SBparameters(sbmodreplight, 'R_cw', R_cw_10inc);
sbmodrepdark50 = SBparameters(sbmodrepdark, 'R_cw', R_cw_50inc);
sbmodreplight50 = SBparameters(sbmodreplight, 'R_cw', R_cw_50inc);
clear sbmodrepdark sbmodreplight
sbmodattdark10 = SBparameters(sbmodattdark, 'R_cw', R_cw_10inc);
sbmodattlight10 = SBparameters(sbmodattlight, 'R_cw', R_cw_10inc);
sbmodattdark50 = SBparameters(sbmodattdark, 'R_cw', R_cw_50inc);
sbmodattlight50 = SBparameters(sbmodattlight, 'R_cw', R_cw_50inc);
clear sbmodattdark sbmodattlight
%Asymmetric Spontaneous Simulations, 10% increase in parameter R_cw
sboutput_spont_Rcw10 = SBsimulate(sbmodspont10, 'ode15s', tspan, [], myodeoptions);
%Asymmetric Spontaneous Simulations, 50% increase in parameter R_cw
sboutput_spont_Rcw50 = SBsimulate(sbmodspont50, 'ode15s', tspan, [], myodeoptions);
%Asymmetric Repellent Simulations, 10% increase in parameter R_cw
sboutput_rep_dark1_Rcw10 = SBsimulate(sbmodrepdark10, 'ode15s', dark1, [], myodeoptions);
initcondafterdark1 = sboutput_rep_dark1_Rcw10.statevalues(end,:);
sboutput_rep_light_Rcw10 = SBsimulate(sbmodreplight10, 'ode15s', lighton, initcondafterdark1, myodeoptions);
initcondafterlight = sboutput_rep_light_Rcw10.statevalues(end,:);
sboutput_rep_dark2_Rcw10 = SBsimulate(sbmodrepdark10, 'ode15s', dark2, initcondafterlight, myodeoptions);
%Asymmetric Repellent Simulations, 50% increase in parmaeter R_cw
sboutput_rep_dark1_Rcw50 = SBsimulate(sbmodrepdark50, 'ode15s', dark1, [], myodeoptions);
initcondafterdark1 = sboutput_rep_dark1_Rcw50.statevalues(end,:);
sboutput_rep_light_Rcw50 = SBsimulate(sbmodreplight50, 'ode15s', lighton, initcondafterdark1, myodeoptions);
initcondafterlight = sboutput_rep_light_Rcw50.statevalues(end,:);
sboutput_rep_dark2_Rcw50 = SBsimulate(sbmodrepdark50, 'ode15s', dark2, initcondafterlight, myodeoptions);
%Asymmetric Attractant Simulations, 10% increase in parameter R_cw
sboutput_att_dark1_Rcw10 = SBsimulate(sbmodattdark10, 'ode15s', dark1, [], myodeoptions);
initcondafterdark1 = sboutput_att_dark1_Rcw10.statevalues(end,:);
sboutput_att_light_Rcw10 = SBsimulate(sbmodattlight10, 'ode15s', lighton, initcondafterdark1, myodeoptions);
initcondafterlight = sboutput_att_light_Rcw10.statevalues(end,:);
sboutput_att_dark2_Rcw10 = SBsimulate(sbmodattdark10, 'ode15s', dark2, initcondafterlight, myodeoptions);
%Asymmetric Attractant Simulations, 50% increase in parameter R_cw
sboutput_att_dark1_Rcw50 = SBsimulate(sbmodattdark50, 'ode15s', dark1, [], myodeoptions);
initcondafterdark1 = sboutput_att_dark1_Rcw50.statevalues(end,:);
sboutput_att_light_Rcw50 = SBsimulate(sbmodattlight50, 'ode15s', lighton, initcondafterdark1, myodeoptions);
initcondafterlight = sboutput_att_light_Rcw50.statevalues(end,:);
sboutput_att_dark2_Rcw50 = SBsimulate(sbmodattdark50, 'ode15s', dark2, initcondafterlight, myodeoptions);
A44cwindex = stateindexSB(sbmodspont10, 'A_cw43');
A44ccwindex = stateindexSB(sbmodspont10, 'A_ccw43');
ks_cw = SBparameters(sbmodspont10, 'ks_cw');
ks_cc = SBparameters(sbmodspont10, 'ks_cc');
yfig5cspontRcw10 = (sboutput_spont_Rcw10.statevalues(:, A44cwindex)*ks_cw + sboutput_spont_Rcw10.statevalues(:, A44ccwindex)*ks_cc) / ...
max(sboutput_spont_Rcw10.statevalues(:, A44cwindex)*ks_cw + sboutput_spont_Rcw10.statevalues(:, A44ccwindex)*ks_cc);
yfig5cspontRcw50 = (sboutput_spont_Rcw50.statevalues(:, A44cwindex)*ks_cw + sboutput_spont_Rcw50.statevalues(:, A44ccwindex)*ks_cc) / ...
max(sboutput_spont_Rcw50.statevalues(:, A44cwindex)*ks_cw + sboutput_spont_Rcw50.statevalues(:, A44ccwindex)*ks_cc);
A44cwindex = stateindexSB(sbmodrepdark10, 'A_cw43');
A44ccwindex = stateindexSB(sbmodrepdark10, 'A_ccw43');
ks_cw = SBparameters(sbmodrepdark10, 'ks_cw');
ks_cc = SBparameters(sbmodrepdark10, 'ks_cc');
tfig5crepRcw10 = [sboutput_rep_dark1_Rcw10.time(:)', sboutput_rep_light_Rcw10.time(:)', sboutput_rep_dark2_Rcw10.time(:)'];
A44cwrepRcw10 = [sboutput_rep_dark1_Rcw10.statevalues(:, A44cwindex);
sboutput_rep_light_Rcw10.statevalues(:, A44cwindex);
sboutput_rep_dark2_Rcw10.statevalues(:, A44cwindex)];
A44ccwrepRcw10 = [sboutput_rep_dark1_Rcw10.statevalues(:, A44ccwindex);
sboutput_rep_light_Rcw10.statevalues(:, A44ccwindex);
sboutput_rep_dark2_Rcw10.statevalues(:, A44ccwindex)];
yfig5crepRcw10 = (A44cwrepRcw10*ks_cw + A44ccwrepRcw10*ks_cc) / ...
max(A44cwrepRcw10*ks_cw + A44ccwrepRcw10*ks_cc);
tfig5crepRcw50 = [sboutput_rep_dark1_Rcw50.time(:)', sboutput_rep_light_Rcw50.time(:)', sboutput_rep_dark2_Rcw50.time(:)'];
A44cwrepRcw50 = [sboutput_rep_dark1_Rcw50.statevalues(:, A44cwindex);
sboutput_rep_light_Rcw50.statevalues(:, A44cwindex);
sboutput_rep_dark2_Rcw50.statevalues(:, A44cwindex)];
A44ccwrepRcw50 = [sboutput_rep_dark1_Rcw50.statevalues(:, A44ccwindex);
sboutput_rep_light_Rcw50.statevalues(:, A44ccwindex);
sboutput_rep_dark2_Rcw50.statevalues(:, A44ccwindex)];
yfig5crepRcw50 = (A44cwrepRcw50*ks_cw + A44ccwrepRcw50*ks_cc) / ...
max(A44cwrepRcw50*ks_cw + A44ccwrepRcw50*ks_cc);
A44cwindex = stateindexSB(sbmodattdark10, 'A_cw43');
A44ccwindex = stateindexSB(sbmodattdark10, 'A_ccw43');
ks_cw = SBparameters(sbmodattdark10, 'ks_cw');
ks_cc = SBparameters(sbmodattdark10, 'ks_cc');
tfig5cattRcw10 = [sboutput_att_dark1_Rcw10.time(:)', sboutput_att_light_Rcw10.time(:)', sboutput_att_dark2_Rcw10.time(:)'];
A44cwattRcw10 = [sboutput_att_dark1_Rcw10.statevalues(:, A44cwindex);
sboutput_att_light_Rcw10.statevalues(:, A44cwindex);
sboutput_att_dark2_Rcw10.statevalues(:, A44cwindex)];
A44ccwattRcw10 = [sboutput_att_dark1_Rcw10.statevalues(:, A44ccwindex);
sboutput_att_light_Rcw10.statevalues(:, A44ccwindex);
sboutput_att_dark2_Rcw10.statevalues(:, A44ccwindex)];
yfig5cattRcw10 = (A44cwattRcw10*ks_cw + A44ccwattRcw10*ks_cc) / ...
max(A44cwattRcw10*ks_cw + A44ccwattRcw10*ks_cc);
tfig5cattRcw50 = [sboutput_att_dark1_Rcw50.time(:)', sboutput_att_light_Rcw50.time(:)', sboutput_att_dark2_Rcw50.time(:)'];
A44cwattRcw50 = [sboutput_att_dark1_Rcw50.statevalues(:, A44cwindex);
sboutput_att_light_Rcw50.statevalues(:, A44cwindex);
sboutput_att_dark2_Rcw50.statevalues(:, A44cwindex)];
A44ccwattRcw50 = [sboutput_att_dark1_Rcw50.statevalues(:, A44ccwindex);
sboutput_att_light_Rcw50.statevalues(:, A44ccwindex);
sboutput_att_dark2_Rcw50.statevalues(:, A44ccwindex)];
yfig5cattRcw50 = (A44cwattRcw50*ks_cw + A44ccwattRcw50*ks_cc) / ...
max(A44cwattRcw50*ks_cw + A44ccwattRcw50*ks_cc);
figure
plot(tfig5crepRcw10, yfig5crepRcw10, 'y', 'linewidth', 2)
hold on
plot(tfig5crepRcw50, yfig5crepRcw50, 'k')
legend('R_{cw} increased 10%', 'R_{cw} increased 50%')
plot(sboutput_spont_Rcw10.time, yfig5cspontRcw10, 'y', 'linewidth', 2)
plot(sboutput_spont_Rcw50.time, yfig5cspontRcw50, 'k')
plot(tfig5cattRcw10, yfig5cattRcw10, 'y', 'linewidth', 2)
plot(tfig5cattRcw50, yfig5cattRcw50, 'k')
grid on
myaxis = axis; axis([0 60 0 1.2])
text(1, 1.1, 'repellent'); text(10, 1.1, 'spontaneous'); text(25, 1.1, 'attractant')
xlabel('time, s'); y

575. Aconfchange_cw21: A_cw21 => A_cw22
   rate = A_cw21 * (44 - 21) * ks_cw
   with ks_cw = 7
576. Aconfchange_ccw21: A_ccw21 => A_ccw22
   rate = A_ccw21 * (44 - 21) * ks_cc
   with ks_cc = 7
577. Aconfchange_cw22: A_cw22 => A_cw23
   rate = A_cw22 * (44 - 22) * ks_cw
   with ks_cw = 7
578. Aconfchange_ccw22: A_ccw22 => A_ccw23
   rate = A_ccw22 * (44 - 22) * ks_cc
   with ks_cc = 7
579. Aconfchange_cw23: A_cw23 => A_cw24
   rate = A_cw23 * (44 - 23) * ks_cw
   with ks_cw = 7
580. Aconfchange_ccw23: A_ccw23 => A_ccw24
   rate = A_ccw23 * (44 - 23) * ks_cc
   with ks_cc = 7
581. Aconfchange_cw24: A_cw24 => A_cw25
   rate = A_cw24 * (44 - 24) * ks_cw
   with ks_cw = 7
582. Aconfchange_ccw24: A_ccw24 => A_ccw25
   rate = A_ccw24 * (44 - 24) * ks_cc
   with ks_cc = 7
583. Aconfchange_cw25: A_cw25 => A_cw26
   rate = A_cw25 * (44 - 25) * ks_cw
   with ks_cw = 7
584. Aconfchange_ccw25: A_ccw25 => A_ccw26
   rate = A_ccw25 * (44 - 25) * ks_cc
   with ks_cc = 7
585. Aconfchange_cw26: A_cw26 => A_cw27
   rate = A_cw26 * (44 - 26) * ks_cw
   with ks_cw = 7
586. Aconfchange_ccw26: A_ccw26 => A_ccw27
   rate = A_ccw26 * (44 - 26) * ks_cc
   with ks_cc = 7
587. Aconfchange_cw27: A_cw27 => A_cw28
   rate = A_cw27 * (44 - 27) * ks_cw
   with ks_cw = 7
588. Aconfchange_ccw27: A_ccw27 => A_ccw28
   rate = A_ccw27 * (44 - 27) * ks_cc
   with ks_cc = 7
589. Aconfchange_cw28: A_cw28 => A_cw29
   rate = A_cw28 * (44 - 28) * ks_cw
   with ks_cw = 7
590. Aconfchange_ccw28: A_ccw28 => A_ccw29
   rate = A_ccw28 * (44 - 28) * ks_cc
   with ks_cc = 7
591. Aconfchange_cw29: A_cw29 => A_cw30
   rate = A_cw29 * (44 - 29) * ks_cw
   with ks_cw = 7
592. Aconfchange_ccw29: A_ccw29 => A_ccw30
   rate = A_ccw29 * (44 - 29) * ks_cc
   with ks_cc = 7
593. Aconfchange_cw30: A_cw30 => A_cw31
   rate = A_cw30 * (44 - 30) * ks_cw
   with ks_cw = 7
594. Aconfchange_ccw30: A_ccw30 => A_ccw31
   rate = A_ccw30 * (44 - 30) * ks_cc
   with ks_cc = 7
595. Aconfchange_cw31: A_cw31 => A_cw32
   rate = A_cw31 * (44 - 31) * ks_cw
   with ks_cw = 7
596. Aconfchange_ccw31: A_ccw31 => A_ccw32
   rate = A_ccw31 * (44 - 31) * ks_cc
   with ks_cc = 7
597. Aconfchange_cw32: A_cw32 => A_cw33
   rate = A_cw32 * (44 - 32) * ks_cw
   with ks_cw = 7
598. Aconfchange_ccw32: A_ccw32 => A_ccw33
   rate = A_ccw32 * (44 - 32) * ks_cc
   with ks_cc = 7
599. Aconfchange_cw33: A_cw33 => A_cw34
   rate = A_cw33 * (44 - 33) * ks_cw
   with ks_cw = 7
600. Aconfchange_ccw33: A_ccw33 => A_ccw34
   rate = A_ccw33 * (44 - 33) * ks_cc
   with ks_cc = 7
601. Aconfchange_cw34: A_cw34 => A_cw35
   rate = A_cw34 * (44 - 34) * ks_cw
   with ks_cw = 7
602. Aconfchange_ccw34: A_ccw34 => A_ccw35
   rate = A_ccw34 * (44 - 34) * ks_cc
   with ks_cc = 7
603. Aconfchange_cw35: A_cw35 => A_cw36
   rate = A_cw35 * (44 - 35) * ks_cw
   with ks_cw = 7
604. Aconfchange_ccw35: A_ccw35 => A_ccw36
   rate = A_ccw35 * (44 - 35) * ks_cc
   with ks_cc = 7
605. Aconfchange_cw36: A_cw36 => A_cw37
   rate = A_cw36 * (44 - 36) * ks_cw
   with ks_cw = 7
606. Aconfchange_ccw36: A_ccw36 => A_ccw37
   rate = A_ccw36 * (44 - 36) * ks_cc
   with ks_cc = 7
607. Aconfchange_cw37: A_cw37 => A_cw38
   rate = A_cw37 * (44 - 37) * ks_cw
   with ks_cw = 7
608. Aconfchange_ccw37: A_ccw37 => A_ccw38
   rate = A_ccw37 * (44 - 37) * ks_cc
   with ks_cc = 7
609. Aconfchange_cw38: A_cw38 => A_cw39
   rate = A_cw38 * (44 - 38) * ks_cw
   with ks_cw = 7
610. Aconfchange_ccw38: A_ccw38 => A_ccw39
   rate = A_ccw38 * (44 - 38) * ks_cc
   with ks_cc = 7
611. Aconfchange_cw39: A_cw39 => A_cw40
   rate = A_cw39 * (44 - 39) * ks_cw
   with ks_cw = 7
612. Aconfchange_ccw39: A_ccw39 => A_ccw40
   rate = A_ccw39 * (44 - 39) * ks_cc
   with ks_cc = 7
613. Aconfchange_cw40: A_cw40 => A_cw41
   rate = A_cw40 * (44 - 40) * ks_cw
   with ks_cw = 7
614. Aconfchange_ccw40: A_ccw40 => A_ccw41
   rate = A_ccw40 * (44 - 40) * ks_cc
   with ks_cc = 7
615. Aconfchange_cw41: A_cw41 => A_cw42
   rate = A_cw41 * (44 - 41) * ks_cw
   with ks_cw = 7
616. Aconfchange_ccw41: A_ccw41 => A_ccw42
   rate = A_ccw41 * (44 - 41) * ks_cc
   with ks_cc = 7
617. Aconfchange_cw42: A_cw42 => A_cw43
   rate = A_cw42 * (44 - 42) * ks_cw
   with ks_cw = 7
618. Aconfchange_ccw42: A_ccw42 => A_ccw43
   rate = A_ccw42 * (44 - 42) * ks_cc
   with ks_cc = 7
619. Aconfchange_cw43: A_cw43 => Stop_cw + A_cw44
   rate = A_cw43 * ks_cw
   with ks_cw = 7
620. Aconfchange_ccw43: A_ccw43 => Stop_ccw + A_ccw44
   rate = A_ccw43 * ks_cc
   with ks_cc = 7
621. Stop_cwtoRev: Stop_cw => (nothing)
   rate = Stop_cw * kstop_cw
   with kstop_cw = 2.48
622. Stop_ccwtoRev: Stop_ccw => (nothing)
   rate = Stop_ccw * kstop_cc
   with kstop_cc = 2.48
623. C_cwtoE_cw0: (nothing) => E_cw0
   modifier: C_cw0 (raises the rate)
   rate = C_cw0 * k20_cw * exp(0 * C_cw)
   with k20_cw = 2.07e-09, C_cw = 0.6
624. C_ccwtoE_ccw0: (nothing) => E_ccw0
   modifier: C_ccw0 (raises the rate)
   rate = C_ccw0 * k20_cc * exp(0 * C_cc)
   with k20_cc = 2.07e-09, C_cc = 0.6
625. C_cwtoE_cw1: (nothing) => E_cw1
   modifier: C_cw1 (raises the rate)
   rate = C_cw1 * k20_cw * exp(1 * C_cw)
   with k20_cw = 2.07e-09, C_cw = 0.6
626. C_ccwtoE_ccw1: (nothing) => E_ccw1
   modifier: C_ccw1 (raises the rate)
   rate = C_ccw1 * k20_cc * exp(1 * C_cc)
   with k20_cc = 2.07e-09, C_cc = 0.6
627. C_cwtoE_cw2: (nothing) => E_cw2
   modifier: C_cw2 (raises the rate)
   rate = C_cw2 * k20_cw * exp(2 * C_cw)
   with k20_cw = 2.07e-09, C_cw = 0.6
628. C_ccwtoE_ccw2: (nothing) => E_ccw2
   modifier: C_ccw2 (raises the rate)
   rate = C_ccw2 * k20_cc * exp(2 * C_cc)
   with k20_cc = 2.07e-09, C_cc = 0.6
629. C_cwtoE_cw3: (nothing) => E_cw3
   modifier: C_cw3 (raises the rate)
   rate = C_cw3 * k20_cw * exp(3 * C_cw)
   with k20_cw = 2.07e-09, C_cw = 0.6
630. C_ccwtoE_ccw3: (nothing) => E_ccw3
   modifier: C_ccw3 (raises the rate)
   rate = C_ccw3 * k20_cc * exp(3 * C_cc)
   with k20_cc = 2.07e-09, C_cc = 0.6
631. C_cwtoE_cw4: (nothing) => E_cw4
   modifier: C_cw4 (raises the rate)
   rate = C_cw4 * k20_cw * exp(4 * C_cw)
   with k20_cw = 2.07e-09, C_cw = 0.6
632. C_ccwtoE_ccw4: (nothing) => E_ccw4
   modifier: C_ccw4 (raises the rate)
   rate = C_ccw4 * k20_cc * exp(4 * C_cc)
   with k20_cc = 2.07e-09, C_cc = 0.6
633. C_cwtoE_cw5: (nothing) => E_cw5
   modifier: C_cw5 (raises the rate)
   rate = C_cw5 * k20_cw * exp(5 * C_cw)
   with k20_cw = 2.07e-09, C_cw = 0.6
634. C_ccwtoE_ccw5: (nothing) => E_ccw5
   modifier: C_ccw5 (raises the rate)
   rate = C_ccw5 * k20_cc * exp(5 * C_cc)
   with k20_cc = 2.07e-09, C_cc = 0.6
635. C_cwtoE_cw6: (nothing) => E_cw6
   modifier: C_cw6 (raises the rate)
   rate = C_cw6 * k20_cw * exp(6 * C_cw)
   with k20_cw = 2.07e-09, C_cw = 0.6
636. C_ccwtoE_ccw6: (nothing) => E_ccw6
   modifier: C_ccw6 (raises the rate)
   rate = C_ccw6 * k20_cc * exp(6 * C_cc)
   with k20_cc = 2.07e-09, C_cc = 0.6
637. C_cwtoE_cw7: (nothing) => E_cw7
   modifier: C_cw7 (raises the rate)
   rate = C_cw7 * k20_cw * exp(7 * C_cw)
   with k20_cw = 2.07e-09, C_cw = 0.6
638. C_ccwtoE_ccw7: (nothing) => E_ccw7
   modifier: C_ccw7 (raises the rate)
   rate = C_ccw7 * k20_cc * exp(7 * C_cc)
   with k20_cc = 2.07e-09, C_cc = 0.6
639. C_cwtoE_cw8: (nothing) => E_cw8
   modifier: C_cw8 (raises the rate)
   rate = C_cw8 * k20_cw * exp(8 * C_cw)
   with k20_cw = 2.07e-09, C_cw = 0.6
640. C_ccwtoE_ccw8: (nothing) => E_ccw8
   modifier: C_ccw8 (raises the rate)
   rate = C_ccw8 * k20_cc * exp(8 * C_cc)
   with k20_cc = 2.07e-09, C_cc = 0.6
641. C_cwtoE_cw9: (nothing) => E_cw9
   modifier: C_cw9 (raises the rate)
   rate = C_cw9 * k20_cw * exp(9 * C_cw)
   with k20_cw = 2.07e-09, C_cw = 0.6
642. C_ccwtoE_ccw9: (nothing) => E_ccw9
   modifier: C_ccw9 (raises the rate)
   rate = C_ccw9 * k20_cc * exp(9 * C_cc)
   with k20_cc = 2.07e-09, C_cc = 0.6
643. C_cwtoE_cw10: (nothing) => E_cw10
   modifier: C_cw10 (raises the rate)
   rate = C_cw10 * k20_cw * exp(10 * C_cw)
   with k20_cw = 2.07e-09, C_cw = 0.6
644. C_ccwtoE_ccw10: (nothing) => E_ccw10
   modifier: C_ccw10 (raises the rate)
   rate = C_ccw10 * k20_cc * exp(10 * C_cc)
   with k20_cc = 2.07e-09, C_cc = 0.6
645. C_cwtoE_cw11: (nothing) => E_cw11
   modifier: C_cw11 (raises the rate)
   rate = C_cw11 * k20_cw * exp(11 * C_cw)
   with k20_cw = 2.07e-09, C_cw = 0.6
646. C_ccwtoE_ccw11: (nothing) => E_ccw11
   modifier: C_ccw11 (raises the rate)
   rate = C_ccw11 * k20_cc * exp(11 * C_cc)
   with k20_cc = 2.07e-09, C_cc = 0.6
647. C_cwtoE_cw12: (nothing) => E_cw12
   modifier: C_cw12 (raises the rate)
   rate = C_cw12 * k20_cw * exp(12 * C_cw)
   with k20_cw = 2.07e-09, C_cw = 0.6
648. C_ccwtoE_ccw12: (nothing) => E_ccw12
   modifier: C_ccw12 (raises the rate)
   rate = C_ccw12 * k20_cc * exp(12 * C_cc)
   with k20_cc = 2.07e-09, C_cc = 0.6
649. C_cwtoE_cw13: (nothing) => E_cw13
   modifier: C_cw13 (raises the rate)
   rate = C_cw13 * k20_cw * exp(13 * C_cw)
   with k20_cw = 2.07e-09, C_cw = 0.6
650. C_ccwtoE_ccw13: (nothing) => E_ccw13
   modifier: C_ccw13 (raises the rate)
   rate = C_ccw13 * k20_cc * exp(13 * C_cc)
   with k20_cc = 2.07e-09, C_cc = 0.6
651. C_cwtoE_cw14: (nothing) => E_cw14
   modifier: C_cw14 (raises the rate)
   rate = C_cw14 * k20_cw * exp(14 * C_cw)
   with k20_cw = 2.07e-09, C_cw = 0.6
652. C_ccwtoE_ccw14: (nothing) => E_ccw14
   modifier: C_ccw14 (raises the rate)
   rate = C_ccw14 * k20_cc * exp(14 * C_cc)
   with k20_cc = 2.07e-09, C_cc = 0.6
653. C_cwtoE_cw15: (nothing) => E_cw15
   modifier: C_cw15 (raises the rate)
   rate = C_cw15 * k20_cw * exp(15 * C_cw)
   with k20_cw = 2.07e-09, C_cw = 0.6
654. C_ccwtoE_ccw15: (nothing) => E_ccw15
   modifier: C_ccw15 (raises the rate)
   rate = C_ccw15 * k20_cc * exp(15 * C_cc)
   with k20_cc = 2.07e-09, C_cc = 0.6
655. C_cwtoE_cw16: (nothing) => E_cw16
   modifier: C_cw16 (raises the rate)
   rate = C_cw16 * k20_cw * exp(16 * C_cw)
   with k20_cw = 2.07e-09, C_cw = 0.6
656. C_ccwtoE_ccw16: (nothing) => E_ccw16
   modifier: C_ccw16 (raises the rate)
   rate = C_ccw16 * k20_cc * exp(16 * C_cc)
   with k20_cc = 2.07e-09, C_cc = 0.6
657. C_cwtoE_cw17: (nothing) => E_cw17
   modifier: C_cw17 (raises the rate)
   rate = C_cw17 * k20_cw * exp(17 * C_cw)
   with k20_cw = 2.07e-09, C_cw = 0.6
658. C_ccwtoE_ccw17: (nothing) => E_ccw17
   modifier: C_ccw17 (raises the rate)
   rate = C_ccw17 * k20_cc * exp(17 * C_cc)
   with k20_cc = 2.07e-09, C_cc = 0.6
659. C_cwtoE_cw18: (nothing) => E_cw18
   modifier: C_cw18 (raises the rate)
   rate = C_cw18 * k20_cw * exp(18 * C_cw)
   with k20_cw = 2.07e-09, C_cw = 0.6
660. C_ccwtoE_ccw18: (nothing) => E_ccw18
   modifier: C_ccw18 (raises the rate)
   rate = C_ccw18 * k20_cc * exp(18 * C_cc)
   with k20_cc = 2.07e-09, C_cc = 0.6
661. C_cwtoE_cw19: (nothing) => E_cw19
   modifier: C_cw19 (raises the rate)
   rate = C_cw19 * k20_cw * exp(19 * C_cw)
   with k20_cw = 2.07e-09, C_cw = 0.6
662. C_ccwtoE_ccw19: (nothing) => E_ccw19
   modifier: C_ccw19 (raises the rate)
   rate = C_ccw19 * k20_cc * exp(19 * C_cc)
   with k20_cc = 2.07e-09, C_cc = 0.6
663. C_cwtoE_cw20: (nothing) => E_cw20
   modifier: C_cw20 (raises the rate)
   rate = C_cw20 * k20_cw * exp(20 * C_cw)
   with k20_cw = 2.07e-09, C_cw = 0.6
664. C_ccwtoE_ccw20: (nothing) => E_ccw20
   modifier: C_ccw20 (raises the rate)
   rate = C_ccw20 * k20_cc * exp(20 * C_cc)
   with k20_cc = 2.07e-09, C_cc = 0.6
665. C_cwtoE_cw21: (nothing) => E_cw21
   modifier: C_cw21 (raises the rate)
   rate = C_cw21 * k20_cw * exp(21 * C_cw)
   with k20_cw = 2.07e-09, C_cw = 0.6
666. C_ccwtoE_ccw21: (nothing) => E_ccw21
   modifier: C_ccw21 (raises the rate)
   rate = C_ccw21 * k20_cc * exp(21 * C_cc)
   with k20_cc = 2.07e-09, C_cc = 0.6
667. C_cwtoE_cw22: (nothing) => E_cw22
   modifier: C_cw22 (raises the rate)
   rate = C_cw22 * k20_cw * exp(22 * C_cw)
   with k20_cw = 2.07e-09, C_cw = 0.6
668. C_ccwtoE_ccw22: (nothing) => E_ccw22
   modifier: C_ccw22 (raises the rate)
   rate = C_ccw22 * k20_cc * exp(22 * C_cc)
   with k20_cc = 2.07e-09, C_cc = 0.6
669. C_cwtoE_cw23: (nothing) => E_cw23
   modifier: C_cw23 (raises the rate)
   rate = C_cw23 * k20_cw * exp(23 * C_cw)
   with k20_cw = 2.07e-09, C_cw = 0.6
670. C_ccwtoE_ccw23: (nothing) => E_ccw23
   modifier: C_ccw23 (raises the rate)
   rate = C_ccw23 * k20_cc * exp(23 * C_cc)
   with k20_cc = 2.07e-09, C_cc = 0.6
671. C_cwtoE_cw24: (nothing) => E_cw24
   modifier: C_cw24 (raises the rate)
   rate = C_cw24 * k20_cw * exp(24 * C_cw)
   with k20_cw = 2.07e-09, C_cw = 0.6
672. C_ccwtoE_ccw24: (nothing) => E_ccw24
   modifier: C_ccw24 (raises the rate)
   rate = C_ccw24 * k20_cc * exp(24 * C_cc)
   with k20_cc = 2.07e-09, C_cc = 0.6
673. C_cwtoE_cw25: (nothing) => E_cw25
   modifier: C_cw25 (raises the rate)
   rate = C_cw25 * k20_cw * exp(25 * C_cw)
   with k20_cw = 2.07e-09, C_cw = 0.6
674. C_ccwtoE_ccw25: (nothing) => E_ccw25
   modifier: C_ccw25 (raises the rate)
   rate = C_ccw25 * k20_cc * exp(25 * C_cc)
   with k20_cc = 2.07e-09, C_cc = 0.6
675. C_cwtoE_cw26: (nothing) => E_cw26
   modifier: C_cw26 (raises the rate)
   rate = C_cw26 * k20_cw * exp(26 * C_cw)
   with k20_cw = 2.07e-09, C_cw = 0.6
676. C_ccwtoE_ccw26: (nothing) => E_ccw26
   modifier: C_ccw26 (raises the rate)
   rate = C_ccw26 * k20_cc * exp(26 * C_cc)
   with k20_cc = 2.07e-09, C_cc = 0.6
677. C_cwtoE_cw27: (nothing) => E_cw27
   modifier: C_cw27 (raises the rate)
   rate = C_cw27 * k20_cw * exp(27 * C_cw)
   with k20_cw = 2.07e-09, C_cw = 0.6
678. C_ccwtoE_ccw27: (nothing) => E_ccw27
   modifier: C_ccw27 (raises the rate)
   rate = C_ccw27 * k20_cc * exp(27 * C_cc)
   with k20_cc = 2.07e-09, C_cc = 0.6
679. C_cwtoE_cw28: (nothing) => E_cw28
   modifier: C_cw28 (raises the rate)
   rate = C_cw28 * k20_cw * exp(28 * C_cw)
   with k20_cw = 2.07e-09, C_cw = 0.6
680. C_ccwtoE_ccw28: (nothing) => E_ccw28
   modifier: C_ccw28 (raises the rate)
   rate = C_ccw28 * k20_cc * exp(28 * C_cc)
   with k20_cc = 2.07e-09, C_cc = 0.6
681. C_cwtoE_cw29: (nothing) => E_cw29
   modifier: C_cw29 (raises the rate)
   rate = C_cw29 * k20_cw * exp(29 * C_cw)
   with k20_cw = 2.07e-09, C_cw = 0.6
682. C_ccwtoE_ccw29: (nothing) => E_ccw29
   modifier: C_ccw29 (raises the rate)
   rate = C_ccw29 * k20_cc * exp(29 * C_cc)
   with k20_cc = 2.07e-09, C_cc = 0.6
683. C_cwtoE_cw30: (nothing) => E_cw30
   modifier: C_cw30 (raises the rate)
   rate = C_cw30 * k20_cw * exp(30 * C_cw)
   with k20_cw = 2.07e-09, C_cw = 0.6
684. C_ccwtoE_ccw30: (nothing) => E_ccw30
   modifier: C_ccw30 (raises the rate)
   rate = C_ccw30 * k20_cc * exp(30 * C_cc)
   with k20_cc = 2.07e-09, C_cc = 0.6
685. C_cwtoE_cw31: (nothing) => E_cw31
   modifier: C_cw31 (raises the rate)
   rate = C_cw31 * k20_cw * exp(31 * C_cw)
   with k20_cw = 2.07e-09, C_cw = 0.6
686. C_ccwtoE_ccw31: (nothing) => E_ccw31
   modifier: C_ccw31 (raises the rate)
   rate = C_ccw31 * k20_cc * exp(31 * C_cc)
   with k20_cc = 2.07e-09, C_cc = 0.6
687. C_cwtoE_cw32: (nothing) => E_cw32
   modifier: C_cw32 (raises the rate)
   rate = C_cw32 * k20_cw * exp(32 * C_cw)
   with k20_cw = 2.07e-09, C_cw = 0.6
688. C_ccwtoE_ccw32: (nothing) => E_ccw32
   modifier: C_ccw32 (raises the rate)
   rate = C_ccw32 * k20_cc * exp(32 * C_cc)
   with k20_cc = 2.07e-09, C_cc = 0.6
689. C_cwtoE_cw33: (nothing) => E_cw33
   modifier: C_cw33 (raises the rate)
   rate = C_cw33 * k20_cw * exp(33 * C_cw)
   with k20_cw = 2.07e-09, C_cw = 0.6
690. C_ccwtoE_ccw33: (nothing) => E_ccw33
   modifier: C_ccw33 (raises the rate)
   rate = C_ccw33 * k20_cc * exp(33 * C_cc)
   with k20_cc = 2.07e-09, C_cc = 0.6
691. C_cwtoE_cw34: (nothing) => E_cw34
   modifier: C_cw34 (raises the rate)
   rate = C_cw34 * k20_cw * exp(34 * C_cw)
   with k20_cw = 2.07e-09, C_cw = 0.6
692. C_ccwtoE_ccw34: (nothing) => E_ccw34
   modifier: C_ccw34 (raises the rate)
   rate = C_ccw34 * k20_cc * exp(34 * C_cc)
   with k20_cc = 2.07e-09, C_cc = 0.6
693. C_cwtoE_cw35: (nothing) => E_cw35
   modifier: C_cw35 (raises the rate)
   rate = C_cw35 * k20_cw * exp(35 * C_cw)
   with k20_cw = 2.07e-09, C_cw = 0.6
694. C_ccwtoE_ccw35: (nothing) => E_ccw35
   modifier: C_ccw35 (raises the rate)
   rate = C_ccw35 * k20_cc * exp(35 * C_cc)
   with k20_cc = 2.07e-09, C_cc = 0.6
695. C_cwtoE_cw36: (nothing) => E_cw36
   modifier: C_cw36 (raises the rate)
   rate = C_cw36 * k20_cw * exp(36 * C_cw)
   with k20_cw = 2.07e-09, C_cw = 0.6
696. C_ccwtoE_ccw36: (nothing) => E_ccw36
   modifier: C_ccw36 (raises the rate)
   rate = C_ccw36 * k20_cc * exp(36 * C_cc)
   with k20_cc = 2.07e-09, C_cc = 0.6
697. C_cwtoE_cw37: (nothing) => E_cw37
   modifier: C_cw37 (raises the rate)
   rate = C_cw37 * k20_cw * exp(37 * C_cw)
   with k20_cw = 2.07e-09, C_cw = 0.6
698. C_ccwtoE_ccw37: (nothing) => E_ccw37
   modifier: C_ccw37 (raises the rate)
   rate = C_ccw37 * k20_cc * exp(37 * C_cc)
   with k20_cc = 2.07e-09, C_cc = 0.6
699. C_cwtoE_cw38: (nothing) => E_cw38
   modifier: C_cw38 (raises the rate)
   rate = C_cw38 * k20_cw * exp(38 * C_cw)
   with k20_cw = 2.07e-09, C_cw = 0.6
700. C_ccwtoE_ccw38: (nothing) => E_ccw38
   modifier: C_ccw38 (raises the rate)
   rate = C_ccw38 * k20_cc * exp(38 * C_cc)
   with k20_cc = 2.07e-09, C_cc = 0.6
701. C_cwtoE_cw39: (nothing) => E_cw39
   modifier: C_cw39 (raises the rate)
   rate = C_cw39 * k20_cw * exp(39 * C_cw)
   with k20_cw = 2.07e-09, C_cw = 0.6
702. C_ccwtoE_ccw39: (nothing) => E_ccw39
   modifier: C_ccw39 (raises the rate)
   rate = C_ccw39 * k20_cc * exp(39 * C_cc)
   with k20_cc = 2.07e-09, C_cc = 0.6
703. C_cwtoE_cw40: (nothing) => E_cw40
   modifier: C_cw40 (raises the rate)
   rate = C_cw40 * k20_cw * exp(40 * C_cw)
   with k20_cw = 2.07e-09, C_cw = 0.6
704. C_ccwtoE_ccw40: (nothing) => E_ccw40
   modifier: C_ccw40 (raises the rate)
   rate = C_ccw40 * k20_cc * exp(40 * C_cc)
   with k20_cc = 2.07e-09, C_cc = 0.6
705. C_cwtoE_cw41: (nothing) => E_cw41
   modifier: C_cw41 (raises the rate)
   rate = C_cw41 * k20_cw * exp(41 * C_cw)
   with k20_cw = 2.07e-09, C_cw = 0.6
706. C_ccwtoE_ccw41: (nothing) => E_ccw41
   modifier: C_ccw41 (raises the rate)
   rate = C_ccw41 * k20_cc * exp(41 * C_cc)
   with k20_cc = 2.07e-09, C_cc = 0.6
707. C_cwtoE_cw42: (nothing) => E_cw42
   modifier: C_cw42 (raises the rate)
   rate = C_cw42 * k20_cw * exp(42 * C_cw)
   with k20_cw = 2.07e-09, C_cw = 0.6
708. C_ccwtoE_ccw42: (nothing) => E_ccw42
   modifier: C_ccw42 (raises the rate)
   rate = C_ccw42 * k20_cc * exp(42 * C_cc)
   with k20_cc = 2.07e-09, C_cc = 0.6
709. C_cwtoE_cw43: (nothing) => E_cw43
   modifier: C_cw43 (raises the rate)
   rate = C_cw43 * k20_cw * exp(43 * C_cw)
   with k20_cw = 2.07e-09, C_cw = 0.6
710. C_ccwtoE_ccw43: (nothing) => E_ccw43
   modifier: C_ccw43 (raises the rate)
   rate = C_ccw43 * k20_cc * exp(43 * C_cc)
   with k20_cc = 2.07e-09, C_cc = 0.6
711. C_cwtoE_cw44: (nothing) => E_cw44
   modifier: C_cw44 (raises the rate)
   rate = C_cw44 * k20_cw * exp(44 * C_cw)
   with k20_cw = 2.07e-09, C_cw = 0.6
712. C_ccwtoE_ccw44: (nothing) => E_ccw44
   modifier: C_ccw44 (raises the rate)
   rate = C_ccw44 * k20_cc * exp(44 * C_cc)
   with k20_cc = 2.07e-09, C_cc = 0.6
713. Start_cwtoR_cw0: Start_cw => R_cw0
   modifiers: Esum_cw (lowers the rate), E_cw0
   rate = Start_cw * kstop_cw * E_cw0 / Esum_cw
   with kstop_cw = 2.48
714. Start_ccwtoR_ccw0: Start_ccw => R_ccw0
   modifiers: Esum_ccw (lowers the rate), E_ccw0
   rate = Start_ccw * kstop_cc * E_ccw0 / Esum_ccw
   with kstop_cc = 2.48
715. Start_cwtoR_cw1: Start_cw => R_cw1
   modifiers: Esum_cw (lowers the rate), E_cw1
   rate = Start_cw * kstop_cw * E_cw1 / Esum_cw
   with kstop_cw = 2.48